Familial Hypophosphatemic Rickets
Organism: Homo sapiens
Source: DisGeNet, disease

Members (3):
- CLCN5, PHEX, VDR